Causal activity model. Organism: Homo sapiens.

1. serine C-palmitoyltransferase activity, enabled by serine palmitoyltransferase complex (made of SPTLC1, SPTLC2, SPTSSA) [direct assay: PMID 19416851]
   palmitoyl-CoA(4-) (located in cytoplasmic side of endoplasmic reticulum membrane) + L-serine zwitterion (located in cytoplasmic side of endoplasmic reticulum membrane) => 3-dehydrosphinganinium(1+) (located in cytoplasmic side of endoplasmic reticulum membrane) [PMID 19416851]
   occurs in: endoplasmic reticulum membrane [PMID 21618344]
   part of: ceramide biosynthetic process [PMID 19416851]
2. 3-dehydrosphinganine reductase activity, enabled by KDSR [direct assay: PMID 15328338]
   3-dehydrosphinganinium(1+) (located in cytoplasmic side of endoplasmic reticulum membrane) => sphinganine(1+) (located in cytoplasmic side of endoplasmic reticulum membrane) [PMID 15328338]
   occurs in: endoplasmic reticulum membrane [PMID 15328338]
   part of: ceramide biosynthetic process [PMID 15328338]
3. sphingosine N-acyltransferase activity, enabled by CERS6 [direct assay: PMID 39528795]
   sphinganine(1+) (located in cytoplasmic side of endoplasmic reticulum membrane) + palmitoyl-CoA(4-) (located in cytoplasmic side of endoplasmic reticulum membrane) => N-hexadecanoylsphinganine (located in cytoplasmic side of endoplasmic reticulum membrane) [PMID 39528795]
   occurs in: endoplasmic reticulum membrane [PMID 42425489]
   part of: ceramide biosynthetic process [PMID 39528795]
4. sphingolipid delta-4 desaturase activity, enabled by DEGS1 [direct assay: PMID 11937514]
   N-hexadecanoylsphinganine (located in cytoplasmic side of endoplasmic reticulum membrane) => N-hexadecanoylsphingosine (located in cytoplasmic side of endoplasmic reticulum membrane) [PMID 11937514]
   occurs in: endoplasmic reticulum membrane [PMID 30620338]
   part of: ceramide biosynthetic process [PMID 30620338]

Gene products: CERS6, DEGS1, KDSR, SPTLC1, SPTLC2, SPTSSA

Model: De novo ceramide synthesis via CERS6 (Human)